mupirocin F1 (cpd32161) in ModelSEED biochemistry

formula C26H41O9, charge -1, mass 497.604; SMILES C/C(=C\C(=O)OCCCCCCCCC(=O)[O-])C[C@@H]1OC[C@H](CC2OC2[C@@H](C)[C@H](C)O)C(=O)[C@H]1O; InChIKey KYBYRSYYFWFXDN-VKILIQGLSA-M

MetaCyc CPD-21462

Formed in:
- NADP + 9-({(2E)-4-[(2S,3R,4R,5S)-3,4-dihydroxy-5-({(2S,3S)-3-[(2S,3S)-3-hydroxybutan-2-yl]oxiran-2-yl}methyl)tetrahydro-2H-pyran-2-yl]-3-methylbut-2-enoyl}oxy)nonanoate <=> NADPH + H+ + mupirocin F1 (rxn46150)
Consumed in:
- NADP + mupirocin F1 <=> NADPH + H+ + mupirocin C1 (rxn42119)